Organism: Xanthomonas campestris pv. campestris (strain ATCC 33913 / DSM 3586 / NCPPB 528 / LMG 568 / P 25)

Sub-pathway: succinate from succinyl-CoA (ligase route)
Step 1 of 1: Succinate--CoA ligase [ADP-forming] subunit beta, gene sucC (XCC3094), UniProt Q8P676, EC 6.2.1.5
  succinyl-CoA + ADP + phosphate => succinate + ATP + CoA [RHEA:17661]
  succinyl-CoA + GDP + phosphate => GTP + succinate + CoA [RHEA:22120]
  Cofactors: Mg(2+)
  Evidence for the pathway: by sequence model

Pathway: tricarboxylic acid cycle (carbohydrate metabolism) in Xanthomonas campestris pv. campestris (strain ATCC 33913 / DSM 3586 / NCPPB 528 / LMG 568 / P 25).
